MNXR131643: non-specific serine/threonine protein kinase

Reaction: Fragmin-actin complex + ATP = Phospho-fragmin-actin complex + ADP
Not balanced or not checked.
Compounds:
- Fragmin-actin complex (MNXM167745; sabiorkM:28213)
- ATP (MNXM3; chebi:30616), C10H12N5O13P3, charge -4, SMILES NC1=NC=NC2=C1N=CN2[C@@H]1O[C@H](COP(=O)([O-])OP(=O)([O-])OP(=O)([O-])[O-])[C@@H](O)[C@H]1O
- Phospho-fragmin-actin complex (MNXM168888; sabiorkM:28212)
- ADP (MNXM40333; chebi:456216), C10H12N5O10P2, charge -3, SMILES NC1=NC=NC2=C1N=CN2[C@@H]1O[C@H](COP(=O)([O-])OP(=O)([O-])[O-])[C@@H](O)[C@H]1O
EC numbers: 2.7.11.1 (non-specific serine/threonine protein kinase)

The same reaction in each source database:
- SABIO-RK 12973: ATP + Fragmin-actin complex = ADP + Phospho-fragmin-actin complex
